Reaction class: C5a-C7a:C8y+*-*+O7a:C1a+O5a-C1a+O6a; C8y-C8y:C5a+*-*+O7a:C8x+C8x-C8x+C8x
KEGG reaction class RC01644 (atom-type changes at the reaction centre, the different atoms and the matched atoms)

## Substrate-product pairs
* 4'-Hydroxyacetophenone / 4-Hydroxyphenyl acetate

## Reactions
* 4'-Hydroxyacetophenone + NADPH + H+ + Oxygen <=> 4-Hydroxyphenyl acetate + NADP+ + H2O (R06892)
